Organisms with evidence: Methanocaldococcus jannaschii, Saccharomyces cerevisiae, Escherichia coli str. K-12 substr. MG1655, Bacillus subtilis subsp. subtilis str. 168, Bacillus subtilis, Arabidopsis thaliana, Meyerozyma guilliermondii, Homo sapiens
Source: MetaCyc
The source copy stores no step order; order and directions below are inferred from shared metabolites.

Reaction steps:
1. GTP + 3 H2O => 2 H+ + 2-amino-5-formylamino-6-(5-phospho-D-ribosylamino)pyrimidin-4(3H)-one + 2 phosphate (EC 3.5.4.29)
   enzyme: GTP cyclohydrolase [Methanocaldococcus jannaschii], encoded by arfA (MJ0145); cofactors: Mg2+; activated by K+ (allosteric), ammonium (allosteric); inhibited by Li+
2. 2-amino-5-formylamino-6-(5-phospho-D-ribosylamino)pyrimidin-4(3H)-one + H2O => H+ + 2,5-diamino-6-(5-phospho-D-ribosylamino)pyrimidin-4(3H)-one + formate (EC 3.5.1.102)
   enzyme: 2-amino-5-formylamino-6-ribosylaminopyrimidin-4(3H)-one 5'-monophosphate deformylase [Methanocaldococcus jannaschii], encoded by ArfB (MJ0116); cofactors: Fe2+
3. 2,5-diamino-6-(5-phospho-D-ribosylamino)pyrimidin-4(3H)-one + NADH + H+ => 2,5-diamino-6-(5-phospho-D-ribitylamino)pyrimidin-4(3H)-one + NAD+ (EC 1.1.1.302)
   enzyme: 2,5-diamino-6-(ribosylamino)-4-(3H)-pyrimidinone 5'-phosphate reductase [Saccharomyces cerevisiae], encoded by RIB7 (YBR153W)
   enzyme: pyrimidine nucleotide reductase [Methanocaldococcus jannaschii], encoded by arfC (MJ0671)
4. H+ + 2,5-diamino-6-(5-phospho-D-ribitylamino)pyrimidin-4(3H)-one + H2O => 5-amino-6-(5-phospho-D-ribitylamino)uracil + ammonium (EC 3.5.4.26)
   enzyme: 2,5-diamino-6-ribitylamino-4(3H)-pyrimidinone 5'-phosphate deaminase [Saccharomyces cerevisiae], encoded by RIB2 (YOL066C)
5. 5-amino-6-(5-phospho-D-ribitylamino)uracil + H2O => 5-amino-6-(D-ribitylamino)uracil + phosphate (EC 3.1.3.104)
   enzyme: 5-amino-6-(5-phospho-D-ribitylamino)uracil phosphatase [Escherichia coli], encoded by yigB (b3812), ybjI (b0844); cofactors: Mg2+; located in cytosol
   enzyme: 5-amino-6-(5-phospho-D-ribitylamino)uracil phosphatase [Bacillus subtilis], encoded by ycsE (BSU04040); located in plasma membrane (sensu Gram-positive Bacteria)
6. H+ + 2 6,7-dimethyl-8-(1-D-ribityl)lumazine => 5-amino-6-(D-ribitylamino)uracil + riboflavin (EC 2.5.1.9)
   enzyme: riboflaving synthase [Bacillus subtilis], encoded by ribE (BSU23270)
   enzyme: riboflavine synthetase [Saccharomyces cerevisiae], encoded by RIB5 (YBR256C)
   enzyme: riboflavin synthase [Methanocaldococcus jannaschii], encoded by ribC (MJ1184); cofactors: Mg2+
   enzyme: riboflavin synthase [Escherichia coli], encoded by ribC (b1662); located in cytosol
   enzyme: riboflavin synthase [Arabidopsis thaliana], encoded by AT2G20690 (Q9SKU8); inhibited by riboflavin (allosteric)
   follows step 8
7. D-ribulose 5-phosphate => H+ + formate + 1-deoxy-L-glycero-tetrulose 4-phosphate (EC 4.1.99.12)
   enzyme: 3,4-dihydroxy-2-butanone 4-phosphate synthase [Meyerozyma guilliermondii], encoded by RIB3 (A5DHJ1); cofactors: Mg2+
   enzyme: 3,4 dihydroxy-2-butanone-4-phosphate synthase [Arabidopsis thaliana], encoded by RIBBA (At5g64300)
   enzyme: 3,4-dihydroxy-2-butanone 4-phosphate synthase [Methanocaldococcus jannaschii], encoded by ribB (MJ0055)
   enzyme: 3,4-dihydroxy-2-butanone-4-phosphate synthase [Escherichia coli], encoded by ribB (b3041); cofactors: Mg2+; located in inner membrane (sensu Gram-negative Bacteria), cytosol
8. 5-amino-6-(D-ribitylamino)uracil + 1-deoxy-L-glycero-tetrulose 4-phosphate => H+ + 6,7-dimethyl-8-(1-D-ribityl)lumazine + phosphate + 2 H2O (EC 2.5.1.78)
   enzyme: 6,7-dimethyl-8-ribityllumazine synthase [Arabidopsis thaliana], encoded by AT2G44050 (At2g44050)
   enzyme: 6,7-dimethyl-8-ribityllumazine synthase [Escherichia coli], encoded by ribE (b0415); located in cytosol
   enzyme: 6,7-dimethyl-8-ribityllumazine synthase [Methanocaldococcus jannaschii], encoded by ribH (MJ0303)
   enzyme: 6,7-dimethyl-8-ribityllumazine synthase [Bacillus subtilis], encoded by ribH (BSU23250)
   enzyme: 6,7-dimethyl-8-ribityllumazine synthase [Saccharomyces cerevisiae], encoded by RIB4 (YOL143C)
   follows step 5, 6
9. riboflavin + CTP => H+ + FMN + CDP (EC 2.7.1.161)
   enzyme: CTP-dependent riboflavin kinase [Methanocaldococcus jannaschii], encoded by rfk (MJ0056); activated by Mg2+ (allosteric)
   follows step 6
10. FMN + ATP + H+ <=> FAD + diphosphate (EC 2.7.7.2)
   enzyme: FAD synthetase [Saccharomyces cerevisiae], encoded by FAD1 (YDL045C)
   enzyme: FMN adenylyltransferase [Bacillus subtilis], encoded by ribC (BSU16670)
   enzyme: FAD synthetase [Homo sapiens], encoded by FLAD1 (PP591)
   enzyme: FAD synthetase [Methanocaldococcus jannaschii], encoded by ribL (MJ1179); cofactors: Co2+; inhibited by diphosphate (competitive)
   enzyme: FMN adenylyltransferase [Escherichia coli], encoded by ribF (b0025); located in cytosol
   enzyme: FMN adenylyltransferase [Arabidopsis thaliana], encoded by AT4G21470 (At4g21470)

Genes (24): arfA, ArfB, RIB7, arfC, RIB2, yigB, ybjI, ycsE, ribE, RIB5, ribC, AT2G20690, RIB3, RIBBA, ribB, AT2G44050, ribH, RIB4, rfk, FAD1, FLAD1, ribL, ribF, AT4G21470

The pathway described above is: flavin biosynthesis II (archaea)

Identifier: PWY-6167
Pathway class: Flavin Biosynthesis
Expected taxonomic range: Archaea
